# Metallothionein-1A (gene MT1A, UniProt P04731, HMDBP10892, locus 16q13); also called MT-1A, MT-IA, Metallothionein-IA

Organism: Homo sapiens
General function: Involved in metal ion binding
Specific function: Metallothioneins have a high content of cysteine residues that bind various heavy metals; these proteins are transcriptionally regulated by both heavy metals and glucocorticoids
Domains: Metallothio (PF00131)

## Associated metabolites
Cadmium

## Gene Ontology
Function: ion binding; cation binding; metal ion binding; binding

## References
PMID 15489334, PMID 15616553, PMID 6327055